Text mining of the figure suggests these Homo sapiens genes: VIP, GIP, NPY, OXT, CFTR, TAM, GAL

Caption: cAMP signalling pathway (KEGG:04,024, 7 counts; https://www.kegg.jp/pathway/map04024) with transcripts unique to Y-sperm (ADCY10, CNGA1, FSHR, PDE4D, PLD1, PRKACB, and RAPGEF4)57
Paper: Comparative transcriptome analysis of bull X- and Y-spermatozoa. Sofi Imran Ul  Umar, et al. Sci Rep. 2025;15(NA). PMC12033294, F8
Pathway figure: cAMP signalling pathway (KEGG:04,024, 7 counts; https://www
